(7R,8S)-8-amino-7-(carboxyamino)nonanoate (cpd38870) in ModelSEED biochemistry

formula C10H19N2O4, charge -1; SMILES C[C@H]([NH3+])[C@@H](CCCCCC(=O)[O-])NC(=O)[O-]; InChIKey OQNJZSIPDMTUAJ-JGVFFNPUSA-M

MetaCyc CPD1ZN3-1; ChEBI 149470

Formed in:
- CO2 + 8-Amino-7-oxononanoate + L-lysyl-[protein] <=> 2 H+ + (7R,8S)-8-amino-7-(carboxyamino)nonanoate + (S)-2-amino-6-oxohexanoyl-[protein] (rxn55510)
- H2O + NADP + CO2 + N(6)-[(2S,3R)-2-amino-8-carboxyoctan-3-yl]-L-lysyl-[protein] <=> NADPH + 3 H+ + (7R,8S)-8-amino-7-(carboxyamino)nonanoate + (S)-2-amino-6-oxohexanoyl-[protein] (rxn55512)
- H2O + NAD + CO2 + N(6)-[(2S,3R)-2-amino-8-carboxyoctan-3-yl]-L-lysyl-[protein] <=> NADH + 3 H+ + (7R,8S)-8-amino-7-(carboxyamino)nonanoate + (S)-2-amino-6-oxohexanoyl-[protein] (rxn55514)
- CO2 + 8-Amino-7-oxononanoate + Protein-L-lysine <=> 2 H+ + CPD-8649 + (7R,8S)-8-amino-7-(carboxyamino)nonanoate (rxn58779)
- H2O + CO2 + NAD-P-OR-NOP + N(6)-[(2S,3R)-2-amino-8-carboxyoctan-3-yl]-L-lysine residue <=> 3 H+ + CPD-8649 + NADH-P-OR-NOP + (7R,8S)-8-amino-7-(carboxyamino)nonanoate (rxn60402)
Consumed in:
- 2 H+ + (7R,8S)-8-amino-7-(carboxyamino)nonanoate => CO2 + 7-8-Diaminononanoate (rxn55515)
- ATP + (7R,8S)-8-amino-7-(carboxyamino)nonanoate => ADP + Phosphate + H+ + Dethiobiotin (rxn55516)